Curated chemical-gene interactions, Comparative Toxicogenomics Database
Organism: Homo sapiens

The compound results in decreased activity of protein:
- KCNJ15 (PMID 15328350)

Interactions in context:
- the compound binds to and results in decreased activity of KCNH3 protein (PMID 12193184)

Effects on cell and tissue processes:
- [Metals, Heavy results in increased abundance of the compound] which results in increased head development, in Head (PMID 35490160)
- [Metals, Heavy results in increased abundance of the compound] which results in increased positive regulation of developmental growth, in Body Regions (PMID 35490160)
- the compound results in increased response to oxidative stress, in Urine (PMID 33467519)
- the compound affects thyroid hormone metabolic process, in Thyroid Gland (PMID 26332132)

Compound: Cesium (MeSH D002586)
